MNXR200936: reaction in the MetaNetX namespace

Reaction: adenosine 3',5'-bisphosphate + S-(9Z,12Z-octadecadienoyl)-4'-phosphopantetheine + 2 H(+) = (9Z,12Z)-octadecadienoyl-CoA + H2O
Mass and charge balanced.
Compounds:
- adenosine 3',5'-bisphosphate (MNXM1103458; chebi:58343), C10H11N5O10P2, charge -4, SMILES NC1=NC=NC2=C1N=CN2[C@@H]1O[C@H](COP(=O)([O-])[O-])[C@@H](OP(=O)([O-])[O-])[C@H]1O
- S-(9Z,12Z-octadecadienoyl)-4'-phosphopantetheine (MNXM1129262; chebi:172387), C29H51N2O8PS, charge -2, SMILES CCCCC/C=C\C/C=C\CCCCCCCC(=O)SCCNC(=O)CCNC(=O)[C@H](O)C(C)(C)COP(=O)([O-])[O-]
- H(+) (MNXM1; mnx:PROTON), H, charge 1, SMILES [H+]
- (9Z,12Z)-octadecadienoyl-CoA (MNXM735506; chebi:57383), C39H62N7O17P3S, charge -4, SMILES CCCCC/C=C\C/C=C\CCCCCCCC(=O)SCCNC(=O)CCNC(=O)[C@H](O)C(C)(C)COP(=O)([O-])OP(=O)([O-])OC[C@H]1O[C@@H](N2C=NC3=C2N=CN=C3N)[C@H](O)[C@@H]1OP(=O)([O-])[O-]
- H2O (WATER; mnx:WATER), H2O, charge 0, SMILES [H]O[H]

The same reaction in each source database:
- Rhea 67536: (9Z,12Z)-octadecadienoyl-CoA + H2O = S-(9Z,12Z-octadecadienoyl)-4'-phosphopantetheine + adenosine 3',5'-bisphosphate + 2 H(+)
